# regulator of G-protein signaling 14
KEGG ortholog K17706
Symbol: RGS14

Pathways:
* Rap1 signaling pathway (map04015)

Genes in model organisms:
* Homo sapiens (human): RGS14
* Mus musculus (house mouse): Rgs14
* Rattus norvegicus (rat): Rgs14
* Danio rerio (zebrafish): rgs14b, rgs14a

References:
* De Vries L et al. The regulator of G protein signaling family. Annu Rev Pharmacol Toxicol 40:235-71 (2000) doi:10.1146/annurev.pharmtox.40.1.235
* Martin-McCaffrey L et al. RGS14 is a microtubule-associated protein. Cell Cycle 4:953-60 (2005) doi:10.4161/cc.4.7.1787
